Kinase or kinase group: CaM-KK alpha
Species: Homo sapiens
Database: Phospho.ELM

Substrates and sites (1):
- CAMK1D (calcium/calmodulin dependent protein kinase ID): T180 KMEGKGDVMSTACGTPGYVAP; PMID 12935886
